MNXR199571: 3-oxo-5alpha-steroid 4-dehydrogenase (NADP(+))

Reaction: H(+) (MNXM1) + cholesterol (MNXM726122) + NADPH (MNXM738702) = NADP(+) (MNXM5) + cholestanol (MNXM731143)
Mass and charge balanced.
Compounds:
- H(+) (MNXM1; mnx:PROTON), H, charge 1, SMILES [H+]
- cholesterol (MNXM726122; chebi:16113), C27H46O, charge 0, SMILES CC(C)CCC[C@@H](C)[C@H]1CC[C@H]2[C@@H]3CC=C4C[C@@H](O)CC[C@]4(C)[C@H]3CC[C@]12C
- NADPH (MNXM738702; chebi:57783), C21H26N7O17P3, charge -4, SMILES NC(=O)C1=CN([C@@H]2O[C@H](COP(=O)([O-])OP(=O)([O-])OC[C@H]3O[C@@H](N4C=NC5=C4N=CN=C5N)[C@H](OP(=O)([O-])[O-])[C@@H]3O)[C@@H](O)[C@H]2O)C=CC1
- NADP(+) (MNXM5; chebi:58349), C21H25N7O17P3, charge -3, SMILES NC(=O)C1=CC=C[N+]([C@@H]2O[C@H](COP(=O)([O-])OP(=O)([O-])OC[C@H]3O[C@@H](N4C=NC5=C4N=CN=C5N)[C@H](OP(=O)([O-])[O-])[C@@H]3O)[C@@H](O)[C@H]2O)=C1
- cholestanol (MNXM731143; chebi:86570), C27H48O, charge 0, SMILES CC(C)CCC[C@@H](C)[C@H]1CC[C@H]2[C@@H]3CC[C@H]4C[C@@H](O)CC[C@]4(C)[C@H]3CC[C@]12C
EC numbers: 1.3.1.22 (3-oxo-5alpha-steroid 4-dehydrogenase (NADP(+)))

The same reaction in each source database:
- MetaCyc RXN-22833: cholestanol + NADP+ <= cholesterol + NADPH + H+
